A KEGG ortholog group

Name of this ortholog: E3 ubiquitin-protein ligase DZIP3
KEGG ortholog K10642
Symbol: DZIP3
EC: 2.3.2.27

## Genes in model organisms
- Homo sapiens (human): DZIP3
- Mus musculus (house mouse): Dzip3
- Rattus norvegicus (rat): Dzip3
